MNXR185359: reaction in the MetaNetX namespace

Reaction: diphosphate + CPD-12087 + AMP = ATP + L-cysteine + ACP
Not balanced or not checked.
Compounds:
- diphosphate (MNXM11; chebi:33019), HO7P2, charge -3, SMILES [H]OP(=O)([O-])OP(=O)([O-])[O-]
- CPD-12087 (MNXM6223; seedM:cpd23227), C17H32N4O9PS2*2, charge 1, SMILES [*][NH2+][C@@H](COP(=O)([O-])OCC(C)(C)[C@@H](O)C(=O)NCCC(=O)NCCSC(=O)[C@@H]([NH3+])CS)C([*])=O
- AMP (MNXM728294; chebi:456215), C10H12N5O7P, charge -2, SMILES NC1=NC=NC2=C1N=CN2[C@@H]1O[C@H](COP(=O)([O-])[O-])[C@@H](O)[C@H]1O
- ATP (MNXM3; chebi:30616), C10H12N5O13P3, charge -4, SMILES NC1=NC=NC2=C1N=CN2[C@@H]1O[C@H](COP(=O)([O-])OP(=O)([O-])OP(=O)([O-])[O-])[C@@H](O)[C@H]1O
- L-cysteine (MNXM738068; chebi:35235), C3H7NO2S, charge 0, SMILES [NH3+][C@@H](CS)C(=O)[O-]
- ACP (MNXM740696; seedM:cpd11493)

The same reaction in each source database:
- ModelSEED rxn43762: ATP + L-Cysteine + ACP = PPi + AMP + CPD-12087
